4,4-Dimethyl-5alpha-cholest-7-en-3beta-ol (cpd02759) in ModelSEED biochemistry

formula C29H50O, charge 0, mass 414.0; SMILES CC(C)CCC[C@@H](C)[C@H]1CC[C@H]2C3=CC[C@H]4C(C)(C)[C@@H](O)CC[C@]4(C)[C@H]3CC[C@]12C; InChIKey UVNXFLZMQCAWCP-RCTKLBHESA-N

Synonyms: 4,4-Dimethylcholest-7-ene-3-ol

KEGG C04530; MetaCyc 44-DIMETHYL-5ALPHA-CHOLEST-7-EN-3BET; ChEBI 16455

Consumed in:
- NADH + O2 + H+ + 4,4-Dimethyl-5alpha-cholest-7-en-3beta-ol => H2O + NAD + 4beta-Hydroxymethyl-4alpha-methyl-5alpha-cholest-7-en-3beta-ol (rxn03104, EC 1.14.13.72)
- NADPH + O2 + H+ + 4,4-Dimethyl-5alpha-cholest-7-en-3beta-ol => H2O + NADP + 4beta-Hydroxymethyl-4alpha-methyl-5alpha-cholest-7-en-3beta-ol (rxn04001, EC 1.14.13.72)
- O2 + H+ + 4,4-Dimethyl-5alpha-cholest-7-en-3beta-ol + NADH-P-OR-NOP <=> H2O + 4beta-Hydroxymethyl-4alpha-methyl-5alpha-cholest-7-en-3beta-ol + NAD-P-OR-NOP (rxn17094, EC 1.14.13.72)
- 3 O2 + 2 H+ + 4,4-Dimethyl-5alpha-cholest-7-en-3beta-ol + 3 NADH-P-OR-NOP <=> 4 H2O + 3beta-Hydroxy-4beta-methyl-5alpha-cholest-7-ene-4alpha-carboxylate + 3 NAD-P-OR-NOP (rxn23451, EC 1.14.13.72)
- 3 NADPH + 3 O2 + 2 H+ + 4,4-Dimethyl-5alpha-cholest-7-en-3beta-ol => 4 H2O + 3 NADP + 3beta-Hydroxy-4beta-methyl-5alpha-cholest-7-ene-4alpha-carboxylate (rxn37184, EC 1.14.13.72)
- 3 NADH + 3 O2 + 2 H+ + 4,4-Dimethyl-5alpha-cholest-7-en-3beta-ol => 4 H2O + 3 NAD + 3beta-Hydroxy-4beta-methyl-5alpha-cholest-7-ene-4alpha-carboxylate (rxn37185, EC 1.14.13.72)
- O2 + 2 H+ + 4,4-Dimethyl-5alpha-cholest-7-en-3beta-ol + 2 FERROCYTOCHROME-B5 <=> H2O + 4beta-Hydroxymethyl-4alpha-methyl-5alpha-cholest-7-en-3beta-ol + 2 FERRICYTOCHROME-B5 (rxn43255)
- 3 O2 + 5 H+ + 4,4-Dimethyl-5alpha-cholest-7-en-3beta-ol + 6 FERROCYTOCHROME-B5 <=> 4 H2O + 3beta-Hydroxy-4beta-methyl-5alpha-cholest-7-ene-4alpha-carboxylate + 6 FERRICYTOCHROME-B5 (rxn46833)
- 3 O2 + 5 H+ + 4,4-Dimethyl-5alpha-cholest-7-en-3beta-ol + 6 Fe(II)-[cytochrome b5] <=> 4 H2O + 3beta-Hydroxy-4beta-methyl-5alpha-cholest-7-ene-4alpha-carboxylate + 6 Fe(III)-[cytochrome b5] (rxn53847)
- O2 + 2 H+ + 4,4-Dimethyl-5alpha-cholest-7-en-3beta-ol + 2 Fe(II)-[cytochrome b5] <=> H2O + 4beta-Hydroxymethyl-4alpha-methyl-5alpha-cholest-7-en-3beta-ol + 2 Fe(III)-[cytochrome b5] (rxn53848)
- 3 NADH + 3 O2 + 2 H+ + 4,4-Dimethyl-5alpha-cholest-7-en-3beta-ol => 4 H2O + 3 NAD + 3beta-hydroxy-4alpha-methyl-5alpha-cholest-7-ene-4beta-carboxylate (rxn58544)
- NADH + O2 + H+ + 4,4-Dimethyl-5alpha-cholest-7-en-3beta-ol => H2O + NAD + 4beta-hydroxymethyl-4alpha-methyl-5alpha-cholest-7-en-3beta-ol (rxn60120)